xylan degradation locus of Thermotoga maritima (PUL0390)
========================================================

Experimentally studied polysaccharide utilization locus (dbCAN-PUL).
Substrate: xylan
Direction: degradation
Organism: Thermotoga maritima
Genome: NC_000853.1, 51632-81458
Loci: TM0055-TM0077
Evidence: enzyme activity assay
PMID: 21255309
CAZyme families: CBM22,CBM22|CBM22|GH10|CBM9|CBM9,CE7,GH10,GH3,GH67
Paper: Hyperthermostable acetyl xylan esterase. 21255309, Microb Biotechnol. 2010 Jan;3(1):84-92. doi: 10.1111/j.1751-7915.2009.00150.x. Epub 2009 Sep 18.

An esterase which is encoded within a Thermotoga maritima chromosomal gene cluster for xylan degradation and utilization was characterized after heterologous expression of the corresponding gene in Escherichia coli and purification of the enzyme. The enzyme, designated AxeA, shares amino acid sequence similarity and its broad substrate specificity with the acetyl xylan esterase from Bacillus pumilus, the cephalosporin C deacetylase from Bacillus subtilis, and other (putative) esterases, allowing its classification as a member of carbohydrate esterase family 7. The recombinant enzyme displayed activity with p-nitrophenyl-acetate as well as with various acetylated sugar substrates such as glucose penta-acetate, acetylated oat spelts xylan and DMSO (dimethyl sulfoxide)-extracted beechwood xylan, and with cephalosporin C. Thermotoga maritima AxeA represents the most thermostable acetyl xylan esterase known to date. In a 10 min assay at its optimum pH of 6.5 the enzyme's activity peaked at 90 degrees C. The inactivation half-life of AxeA at a protein concentration of 0.3 microg microl(-1) in the absence of substrate was about 13 h at 98 degrees C and about 67 h at 90 degrees C. Differential scanning calorimetry analysis of the thermal stability of AxeA corroborated its extreme heat resistance. A multi-phasic unfolding behaviour was found, with two apparent exothermic peaks at approximately 100-104 degrees C and 107.5 degrees C. In accordance with the crystal structure, gel filtration analysis at ambient temperature revealed that the enzyme has as a homohexameric oligomerization state, but a dimeric form was also found.

Genes in order:

TM_RS00250, 1-2025 (-): CAZyme, GH67
TM_RS00255, 2082-4055 (-): transporter, TC 3.A.1.5.29
TM_RS00260, 4069-5085 (-): transporter, TC 3.A.1.5.29
TM_RS00265, 5082-6077 (-): transporter, TC 3.A.1.5.29
TM_RS00270, 6091-7179 (-): transporter, TC 3.A.1.5.29
TM_RS00275, 7208-8194 (-): transporter, TC 3.A.1.5.29
TM_RS00280, 8513-11692 (+): CAZyme, CBM22 + CBM22 + GH10 + CBM9 + CBM9
TM_RS00285, 11748-12287 (+): CAZyme, CBM22
TM_RS00290, 12334-12780 (-): hypothetical protein
TM_RS00295 (uxaC), 12792-14147 (-): glucuronate isomerase
TM_RS00300, 14249-14989 (+): transcription factor, HTH_11,DBD-SUPERFAMILY + 0040266
TM_RS00305, 15058-15669 (+): bifunctional 4-hydroxy-2-oxoglutarate aldolase/2-dehydro-3-deoxy-phosphogluconate aldolase
TM_RS00310, 15666-16685 (+): signal transduction protein, PfkB
TM_RS00315 (uxuB), 16698-18317 (+): D-mannonate dehydrogenase UxuB
TM_RS00320 (uxuA), 18314-19396 (+): mannonate dehydratase
TM_RS00325, 19418-20461 (-): CAZyme, GH10
TM_RS00330, 20681-22558 (+): transporter, TC 3.A.1.5.13
TM_RS00335, 22635-23642 (+): transporter, TC 3.A.1.5.13
TM_RS00340, 23659-24513 (+): transporter, TC 3.A.1.5.13
TM_RS00345, 24515-25522 (+): transporter, TC 3.A.1.5.13
TM_RS00350, 25509-26471 (+): transporter, TC 3.A.1.5.13
TM_RS00355, 26509-28845 (+): CAZyme, GH3
TM_RS00360, 28850-29827 (+): CAZyme, CE7
TM_RS00365, 29810-29827 (-): transporter, TC 3.A.1.14.8